Targets of PPR1
Saccharomyces cerevisiae S288C, Saccharomyces Genome Database

Regulator gene: YLR014C, Ppr1p

Targets (21):
- YBR090C, uncharacterized protein: microarray RNA expression level
- SPP381 (YBR152W), U4/U6-U5 snRNP complex subunit SPP381: microarray RNA expression level
- HSP30 (YCR021C), Hsp30p: microarray RNA expression level
- MDS3 (YGL197W), Mds3p: microarray RNA expression level
- SHE10 (YGL228W), She10p: microarray RNA expression level
- AIM17 (YHL021C), Aim17p: microarray RNA expression level
- URA1 (YKL216W), dihydroorotate dehydrogenase: microarray RNA expression level
- YLR162W, uncharacterized protein: microarray RNA expression level
- NCW2 (YLR194C), Ncw2p: microarray RNA expression level
- URA4 (YLR420W), dihydroorotase: microarray RNA expression level
- YMR085W, uncharacterized protein: microarray RNA expression level
- DIA1 (YMR316W), Dia1p: microarray RNA expression level
- NOG2 (YNR053C), putative GTPase NOG2: microarray RNA expression level
- CMK2 (YOL016C), calmodulin-dependent protein kinase CMK2: microarray RNA expression level
- MDH2 (YOL126C), malate dehydrogenase MDH2: microarray RNA expression level
- RIB4 (YOL143C), lumazine synthase RIB4: microarray RNA expression level
- AKR2 (YOR034C), putative palmitoyltransferase AKR2: microarray RNA expression level
- VPS17 (YOR132W), retromer subunit VPS17: microarray RNA expression level
- RCN2 (YOR220W), Rcn2p: microarray RNA expression level
- YOR385W, uncharacterized protein: microarray RNA expression level
- MET16 (YPR167C), phosphoadenylyl-sulfate reductase (thioredoxin): microarray RNA expression level
